# Primary immunodeficiency disease
KEGG disease H01725
Category: Immune system disease

Primary immunodeficiency diseases (PIDs) are genetically determined disorders of the immune system resulting in greatly enhanced susceptibility to infectious disease, autoimmunity and malignancy. Many are associated with single gene defects, whereas others may be polygenic or may represent interactions of genetically determined characteristics with environmental or infectious stresses. There are more than 150 different disorders which have been described till date. PIDs are broadly classified as disorders of adaptive immunity (i.e., T-cell, B-cell or combined immunodeficiencies) or of innate immunity (e.g., phagocyte and complement disorders). Early diagnosis and treatment are imperative for preventing significant disease-associated morbidity.

Genes:
- (IMD14A/14B) PIK3CD (phosphatidylinositol-4,5-bisphosphate 3-kinase catalytic subunit delta)
- (IMD69) IFNG (interferon gamma)
- (IMD73A/73B/73C) RAC2 (Rac family small GTPase 2)
- (IMD75) TET2 (tet methylcytosine dioxygenase 2)
- (IMD94) IL6ST (interleukin 6 cytokine family signal transducer)
- (IMD100) OAS1 (2'-5'-oligoadenylate synthetase 1)
- (IMD101) POLR3F (RNA polymerase III subunit F)
- (IMD102) SASH3 (SAM and SH3 domain containing 3)
- (IMD107) OTULIN (OTU deubiquitinase with linear linkage specificity)
- (IMD108) CEBPE (CCAAT enhancer binding protein epsilon)
- (IMD109) TNFRSF9 (TNF receptor superfamily member 9)
- (IMD111/HATIS) DPP9 (dipeptidyl peptidase 9)
- (IMD113) ARPC5 (actin related protein 2/3 complex subunit 5)
- (IMD114) SLC19A1 (solute carrier family 19 member 1)
- (IMD118) MCTS1 (MCTS1 re-initiation and release factor)
- (IMD125) FLT3LG (fms related receptor tyrosine kinase 3 ligand)
- (IMD126) PTCRA (pre T cell antigen receptor alpha)
- (IMD132B) TRAF3 (TNF receptor associated factor 3)
- (IMD134) IL27RA (interleukin 27 receptor subunit alpha)

Pathways:
- Cadherin signaling (hsa04519)

Networks:
- TNF signaling (nt06516)
- JAK-STAT signaling (nt06518)
- NLR signaling (nt06521)
- MAPK signaling (nt06526)
- Necroptosis (nt06527)
- TCR/BCR signaling (nt06537)
- Cadherin signaling (nt06549)

Disease pathway maps:
- Primary immunodeficiency (hsa05340)

Subgroups:
- Disorders of innate immunity
- Disorders of adaptive immunity
- Other well-defined immunodeficiency syndromes

Classification:
- Human diseases in ICD-11 classification > 04 Diseases of the immune system > Primary immunodeficiencies > 4A00  Primary immunodeficiencies due to disorders of innate immunity
- Human diseases in ICD-11 classification > 04 Diseases of the immune system > Primary immunodeficiencies > 4A01  Primary immunodeficiencies due to disorders of adaptive immunity
- Pathway-based classification of diseases > Signal transduction > nt06526  MAPK signaling
- Pathway-based classification of diseases > Signal transduction > nt06518  JAK-STAT signaling
- Pathway-based classification of diseases > Signal transduction > nt06516  TNF signaling
- Pathway-based classification of diseases > Cellular processes > nt06549  Cadherin signaling
- Pathway-based classification of diseases > Cellular processes > nt06527  Necroptosis
- Pathway-based classification of diseases > Immune system > nt06521  NLR signaling
- Pathway-based classification of diseases > Immune system > nt06537  TCR/BCR signaling

Cross-references:
- ICD-11: 4A00 4A01
- MeSH: D000081207
- OMIM: 615513 619281 618963 608203 618986 618987 619126 619750 618042 619872 301082 619986 260570 620282 620331 620565 620603 301115 620926 620931 621096 621405

References:
- McCusker C and Warrington R. Primary immunodeficiency. Allergy Asthma Clin Immunol 7 Suppl 1:S11 (2011) doi:10.1186/1710-1492-7-S1-S11
- Madkaikar M et al. Diagnostic approach to primary immunodeficiency disorders. Indian Pediatr 50:579-86 (2013) doi:10.1007/s13312-013-0171-4
- Lucas CL et al. Dominant-activating germline mutations in the gene encoding the PI(3)K catalytic subunit p110delta result in T cell senescence and human immunodeficiency. Nat Immunol 15:88-97 (2014) PMID:24165795 [IMD14A]
- Sogkas G et al. Primary immunodeficiency disorder caused by phosphoinositide 3-kinase delta deficiency. J Allergy Clin Immunol 142:1650-1653.e2 (2018) PMID:30040974 [IMD14B]
- Kerner G et al. Inherited human IFN-gamma deficiency underlies mycobacterial disease. J Clin Invest 130:3158-3171 (2020) PMID:32163377 [IMD69]
- Ambruso DR et al. Human neutrophil immunodeficiency syndrome is associated with an inhibitory Rac2 mutation. Proc Natl Acad Sci U S A 97:4654-9 (2000) PMID:10758162 [IMD73A]
- Hsu AP et al. Dominant activating RAC2 mutation with lymphopenia, immunodeficiency, and cytoskeletal defects. Blood 133:1977-1988 (2019) PMID:30723080 [IMD73B]
- Alkhairy OK et al. RAC2 loss-of-function mutation in 2 siblings with characteristics of common variable immunodeficiency. J Allergy Clin Immunol 135:1380-4.e1-5 (2015) PMID:25512081 [IMD73C]
- Stremenova Spegarova J et al. Germline TET2 loss of function causes childhood immunodeficiency and lymphoma. Blood 136:1055-1066 (2020) PMID:32518946 [IMD75]
- Materna-Kiryluk A et al. Mosaic IL6ST variant inducing constitutive GP130 cytokine receptor signaling as a cause of neonatal onset immunodeficiency with autoinflammation and dysmorphy. Hum Mol Genet 30:226-233 (2021) PMID:33517393 [IMD94]
- Cho K et al. Heterozygous Mutations in OAS1 Cause Infantile-Onset Pulmonary Alveolar Proteinosis with Hypogammaglobulinemia. Am J Hum Genet 102:480-486 (2018) PMID:29455859 [IMD100]
- Carter-Timofte ME et al. Varicella-zoster virus CNS vasculitis and RNA polymerase III gene mutation in identical twins. Neurol Neuroimmunol Neuroinflamm 5:e500 (2018) PMID:30211253 [IMD101]
- Delmonte OM et al. SASH3 variants cause a novel form of X-linked combined immunodeficiency with immune dysregulation. Blood 138:1019-1033 (2021) PMID:33876203 [IMD102]
- Spaan AN et al. Human OTULIN haploinsufficiency impairs cell-intrinsic immunity to staphylococcal alpha-toxin. Science 376:eabm6380 (2022) PMID:35587511 [IMD107]
- Goos H et al. Gain-of-function CEBPE mutation causes noncanonical autoinflammatory inflammasomopathy. J Allergy Clin Immunol 144:1364-1376 (2019) PMID:31201888 [IMD108]
- Alosaimi MF et al. Immunodeficiency and EBV-induced lymphoproliferation caused by 4-1BB deficiency. J Allergy Clin Immunol 144:574-583.e5 (2019) PMID:30872117 [IMD109]
- Harapas CR et al. DPP9 deficiency: An inflammasomopathy that can be rescued by lowering NLRP1/IL-1 signaling. Sci Immunol 7:eabi4611 (2022) PMID:36112693 [IMD111]
- Nunes-Santos CJ et al. Inherited ARPC5 mutations cause an actinopathy impairing cell motility and disrupting cytokine signaling. Nat Commun 14:3708 (2023) PMID:37349293 [IMD113]
- Shiraishi A et al. Novel immunodeficiency caused by homozygous mutation in solute carrier family 19 member 1, which encodes the reduced folate carrier. Blood 141:3226-3230 (2023) PMID:36745868 [IMD114]
- Bohlen J et al. Human MCTS1-dependent translation of JAK2 is essential for IFN-gamma immunity to mycobacteria. Cell 186:5114-5134.e27 (2023) PMID:37875108 [IMD118]
- Momenilandi M et al. FLT3L governs the development of partially overlapping hematopoietic lineages in humans and mice. Cell 187:2817-2837.e31 (2024) PMID:38701783 [IMD125]
- Materna M et al. The immunopathological landscape of human pre-TCRalpha deficiency: From rare to common variants. Science 383:eadh4059 (2024) PMID:38422122 [IMD126]
- Urban B et al. Heterozygous Predicted Loss-of-function Variants of TRAF3 in Patients with Common Variable Immunodeficiency. J Clin Immunol 45:47 (2024) PMID:39579173 [IMD132B]
- Martin E et al. Role of IL-27 in Epstein-Barr virus infection revealed by IL-27RA deficiency. Nature 628:620-629 (2024) PMID:38509369 [IMD134]
